One subsystem of Published model iJS747, a genome-scale metabolic model of Geobacter sulfurreducens PCA: 3 reactions and 3 genes.
The model file names no subsystems; reactions are grouped by the subsystem or pathway that their identifiers have in BiGG, VMH, KEGG or MetaCyc, so a group may be only a fragment of its pathway.

- mal-L + nadp => co2 + nadph + pyr in the cytoplasm. malic enzyme (NADP) (EC 1.1.1.40), encoded by GSU1700.
- h2o + ppi => h + 2 pi in the cytoplasm. inorganic diphosphatase (EC 3.6.1.1), encoded by GSU2975.
- atp + oaa => adp + co2 + pep in the cytoplasm. phosphoenolpyruvate carboxykinase (EC 4.1.1.49), encoded by GSU3385.

Subsystem: Anaplerotic Reactions